STOML2 (stomatin (EPB72)-like 2)
Signalling relations curated in SPIKE. Organism: Homo sapiens.

- Upstream: ATM regulates (effect not stated) STOML2 by phosphorylation. Shelly
- Interacts with: ATG5 (Y2H) [PMID 17145710]; CCNA1 (Y2H) [PMID 17145710]; MCC (Y2H) [PMID 17145710]; FTSJ1 (Y2H) [PMID 17145710]